Data on one enzyme class from the literature (BRENDA)
Reaction: + 3 isopentenyl diphosphate = 3 diphosphate +

Natural substrates and products:
- (2Z,6Z)-farnesyl diphosphate + isopentenyl diphosphate -> diphosphate + nerylneryl diphosphate; Eremophila denticulata subsp. trisulcata, Eremophila lucida, Eremophila drummondii [Gericke 2020]
- dimethylallyl diphosphate + 3 isopentenyl diphosphate -> 3 diphosphate + nerylneryl diphosphate; Solanum lycopersicum, Eremophila denticulata subsp. trisulcata, Eremophila lucida, Eremophila drummondii [Akhtar 2013, Matsuba 2015, Gericke 2020, Pelot 2020]
- dimethylallyl diphosphate + isopentenyl diphosphate -> diphosphate + neryl diphosphate; Eremophila denticulata subsp. trisulcata, Eremophila lucida, Eremophila drummondii [Gericke 2020]
- neryl diphosphate + isopentenyl diphosphate -> diphosphate + (2Z,6Z)-farnesyl diphosphate; Eremophila denticulata subsp. trisulcata, Eremophila lucida, Eremophila drummondii [Gericke 2020]

Substrates and products:
- dimethylallyl diphosphate + Z,Z-farnesyl diphosphate -> ?; Solanum lycopersicum [Matsuba 2015]

KM:
- 0.0038 mM for isopentenyl diphosphate (at pH 7.5 and 30°C); Solanum lycopersicum [Matsuba 2015]
- 0.0229 mM for Z,Z-farnesyl diphosphate (at pH 7.5 and 30°C); Solanum lycopersicum [Matsuba 2015]

kcat:
- 0.0026 s-1 for isopentenyl diphosphate (at pH 7.5 and 30°C); Solanum lycopersicum [Matsuba 2015]
- 0.0026 s-1 for Z,Z-farnesyl diphosphate (at pH 7.5 and 30°C); Solanum lycopersicum [Matsuba 2015]

kcat/KM:
- 0.11 mM-1 s-1 for Z,Z-farnesyl diphosphate (at pH 7.5 and 30°C); Solanum lycopersicum [Matsuba 2015]
- 0.68 mM-1 s-1 for isopentenyl diphosphate (at pH 7.5 and 30°C); Solanum lycopersicum [Matsuba 2015]

Source tissue:
- leaf; Solanum lycopersicum [Matsuba 2015]
- petiole; Solanum lycopersicum [Matsuba 2015]

pH optimum:
- 8-8.5; Solanum lycopersicum [Matsuba 2015]

Cloning:
- expressed in Escherichia coli BL21(DE3) cells; Solanum lycopersicum [Matsuba 2015]
- expressed in Escherichia coli EXPRESS BL21 cells; Eremophila denticulata subsp. trisulcata, Eremophila lucida, Eremophila drummondii [Gericke 2020]

Purification:
- HIS-Select HF nickel affinity Gel chromatography; Solanum lycopersicum [Matsuba 2015]

Enzyme: EC 2.5.1.142: nerylneryl diphosphate synthase.
Synonyms: cis-prenyl transferase, CPT1, CPT2, NNPP synthase
MetaCyc pathways: nerol biosynthesis; trichome monoterpenes biosynthesis
Protein:
- Solanum lycopersicum, Eremophila denticulata subsp. trisulcata, Eremophila drummondii, Eremophila lucida [Matsuba 2015, Gericke 2020, Pelot 2020]
- CPT2 (K7WQ45); Solanum lycopersicum [Akhtar 2013]
Names used:
- cis-prenyl transferase; Eremophila denticulata subsp. trisulcata, Eremophila lucida, Eremophila drummondii [Gericke 2020]
- CPT1; Eremophila denticulata subsp. trisulcata, Eremophila drummondii [Gericke 2020]
- CPT2; Solanum lycopersicum, Eremophila lucida [Akhtar 2013, Matsuba 2015, Gericke 2020]
- NNPP synthase; Eremophila denticulata subsp. trisulcata, Eremophila lucida, Eremophila drummondii, Solanum lycopersicum [Gericke 2020, Pelot 2020]

References:
[Akhtar 2013] Akhtar, T.A.; Matsuba, Y.; Schauvinhold, I.; Yu, G.; Lees, H.A.; Klein, S.E.; Pichersky, E. The tomato cis-prenyltransferase gene family (2013), Plant J., 73, 640-652 .
[Matsuba 2015] Matsuba, Y.; Zi, J.; Jones, A.D.; Peters, R.J.; Pichersky, E. Biosynthesis of the diterpenoid lycosantalonol via nerylneryl diphosphate in Solanum lycopersicum (2015), PLoS ONE, 10, e0119302 .
[Gericke 2020] Gericke, O.; Hansen, N.L.; Pedersen, G.B.; Kjaerulff, L.; Luo, D.; Staerk, D.; Moller, B.L.; Pateraki, I.; Heskes, A.M. Nerylneryl diphosphate is the precursor of serrulatane, viscidane and cembrane-type diterpenoids in Eremophila species (2020), BMC Plant Biol., 20, 91 .
[Pelot 2020] Pelot, K.A.; Hagelthorn, D.M.; Hong, Y.J.; Tantillo, D.J.; Zerbe, P. Diterpene synthase-catalyzed biosynthesis of distinct clerodane stereoisomers (2020), Chembiochem, 20, 111-117 .